Relations of Homo sapiens ETS2 in PhosphoSitePlus, through Pathway Commons

ETS2 has its phosphorylation controlled by CAMK2A [PMID 19182667, 20736484, 21712546, 23749302, 25117710, 25159151 and 1 more]; CDK10 [PMID 24218572, 26871468].